# (2E,6E)-farnesyl-diphosphate diphosphate-lyase (cyclizing, valerena-4,7(11)-diene-forming)
KEGG reaction R10275

[Equation]
trans,trans-Farnesyl diphosphate <=> Valerena-4,7(11)-diene + Diphosphate

[Compounds]
- Diphosphate (C00013, H4P2O7)
- trans,trans-Farnesyl diphosphate (C00448, C15H28O7P2)
- Valerena-4,7(11)-diene (C20480, C15H24)

[Substrate-product pairs]
- trans,trans-Farnesyl diphosphate / Valerena-4,7(11)-diene (RC03103)

[Enzymes]
- valerena-4,7(11)-diene synthase (EC 4.2.3.139)

[Cross-references]
- RHEA: 34470
